Text mining of the figure suggests these Homo sapiens genes: SIRT2, SIRT1, NMRK1, SLC17A1, PTPN13, SLC25A33, STAC3

Caption: NAD+synthesis in yeast. A schematic view of the pathways involved in NAD+ biosynthesis. In yeast NAD+ can be obtained through the de novo pathway starting from tryptophan or through salvage pathways from nicotinic acid (NA), nicotinamide (NAM) and nicotinamide riboside (NR) evidenced in yellow boxes. Abbreviations of enzyme names, that catalyze each step of NAD+ biosynthesis, are reported. The Preiss-Handler pathway is indicated by red arrows while NR utilization is indicated by green ones.
Paper: Nicotinamide, Nicotinamide Riboside and Nicotinic Acid—Emerging Roles in Replicative and Chronological Aging in Yeast. Ivan Orlandi, et al. Biomolecules. 2020 Apr;10(4):604. PMC7226615, F1
Pathway figure: NAD+synthesis in yeast
